Organism: Homo sapiens
Source: DisGeNet, disease

Members (12):
F12, F2, F5, F7, GAS6, JAK2, LPA, MERTK, PLAT, PLAU, PROC, PROS1

Category: Thromboembolism